Paraquat (Limited Info Operon) (SMP0564150)

Organism: Shewanella oneidensis (strain ATCC 700550 / JCM 31522 / CIP 106686 / LMG 19005 / NCIMB 14063 / MR-1)
Category: Metabolite Pathway / Signaling

Description
The paraquat effector pathway is part of the bacterial oxidative stress response, specifically activated in the presence of paraquat, a toxic herbicide that generates reactive oxygen species (ROS) through redox cycling. The pathway is regulated by AzrR, a transcriptional repressor that senses oxidative stress induced by paraquat exposure. AzrR binds to promoter regions of its target genes under normal conditions, repressing transcription. Upon paraquat exposure, the oxidative stress signal likely induces a conformational change in AzrR or alters its DNA-binding capacity, leading to derepression of genes that help detoxify ROS and protect cellular components. Key genes in the AzrR regulog include: azr – Encodes a protein likely involved in oxidative stress defense or paraquat resistance, potentially functioning in redox balancing or efflux. Sden_0935 – Encodes a putative oxidoreductase or redox-active protein, which may reduce toxic paraquat-derived radicals or participate in maintaining intracellular redox homeostasis. SO3586 – Annotated as a probable stress-response protein or detoxification enzyme, possibly contributing to resistance against paraquat-induced oxidative damage.

Proteins
cAMP-activated global transcriptional regulator CRP; Transcriptional regulator

Genes in the diagram
crp, azr, Sden_0935, SO_3586

Compounds and other labels in the diagram
Activator binding site; D-Glucose; Gluconeogenesis; L-Malic acid; NADPH; operator; Promoter; Protein; terminator; transcriptional regulator

References
PMID 21810205, PMID 2198050, PMID 6280141, PMID 6280140, PMID 9278503